# Kitlg
Organism: Mus musculus
Protein name: Kit ligand

Receptors in cell-cell communication lists:
Epor (Erythropoietin receptor): listed by OmniPath ligrecextra; PMID 11124255
Kit (Mast/stem cell growth factor receptor Kit): listed by OmniPath ligrecextra; stimulation; PMID 12036870, 7680037, 1375232, 17662946, 7536489, 26358753, 17259966, 1698556, 25717186, 36943885, 1379243